Adult Learning Disorders
Organism: Homo sapiens
Source: DisGeNet, disease

Members (28):
ACHE, APOD, APP, BCL2, CAMKMT, GRIA1, HMOX1, HTR1A, HTR7, IL1B, IL1RN, KL, MAPT, MECP2, MICU1, NF1, PDE1B, PNOC, POR, PSEN1, RNF135, SIGMAR1, SLC17A6, SLC17A7, SYP, TH, TRH, VEGFA